Reaction: (3R,6R)-6-hydroxy-3-isopropenylheptanoate = (3R)-3-isopropenyl-6-oxoheptanoate
Not balanced or not checked.

The same reaction in each source database:
- KEGG: (3R)-6-Hydroxy-3-isopropenyl-heptanoate <=> (3R)-3-Isopropenyl-6-oxoheptanoate
- ModelSEED: (3R)-6-Hydroxy-3-isopropenyl-heptanoate = 2 H+ + (3R)-3-Isopropenyl-6-oxoheptanoate

Names: R06394

Source identifiers: KEGG R06394, ModelSEED rxn04260
MetaNetX MNXR110211
